BAG6 (Homo sapiens): relations recorded in Comparative Toxicogenomics Database
Pathway Commons computed the links between genes from records about chemicals. Many just mean that two genes share a chemical or a treatment in the cited papers.

BAG6 has its state changed by ABCB1 [PMID 25728017, 28903495]; ALAD [PMID 16341691, 19515364, 20510440, 28903495, 30025905, 30081045]; ALDH2 [PMID 28212632, 28903495]; BACH1 [PMID 28903495, 36096218]; GCLM [PMID 25728017, 28903495]; GSTT1 [PMID 25728017, 28903495]; HECTD4 [PMID 28212632, 28903495]; MT2A [PMID 22005883, 28903495]; MYL2 [PMID 28212632, 28903495]; OGA; SLC11A2 [PMID 25483413, 28903495]; SLC4A7 [PMID 17687451, 28903495]; STIM1 [PMID 24953315, 28903495]; TRPC1 [PMID 24953315, 28903495]; VDR [PMID 19515364, 20692022, 23433214, 28903495].
BAG6 is affected by (-)-epigallocatechin 3-gallate [PMID 22079256]; 2,2',4,4'-Tetrabromodiphenyl ether [PMID 31675489]; 2-methylcholine [PMID 21179406]; 4,4'-sulfonyldiphenol [PMID 34186270]; Bisphenol B [PMID 34186270]; CGP 52608 [PMID 28238834]; FR900359 [PMID 37730182]; Mercury [PMID 16823088]; N(alpha)-methyl-L-tryptophan [PMID 31054353]; Salinomycin [PMID 19682730]; Selenium [PMID 19244175]; Vitamin E [PMID 19244175]; atrazine [PMID 22378314]; benzo[a]pyrene [PMID 27901495]; benzo[e]pyrene [PMID 30157460]; bisphenol A [PMID 34186270]; bisphenol F [PMID 34186270]; caffeine [PMID 35688186]; cisplatin [PMID 21858171]; coumarin [PMID 35688186]; dexamethasone [PMID 25047013]; dicrotophos [PMID 28302478]; enzyme inhibitor [PMID 23301498]; hydrogen peroxide [PMID 21179406]; ivermectin [PMID 32959892].
BAG6 is affected by lead(0) [PMID 19921347, 28903495]; methapyrilene [PMID 30157460]; paracetamol [PMID 21420995]; perfluorooctanoic acid [PMID 26879310]; piroxicam [PMID 21858171]; potassium chromate [PMID 22079256]; sodium arsenite [PMID 28589171]; staurosporine [PMID 19352495]; temozolomide [PMID 31758290].
BAG6 is in a complex with RORA.